cemip2 (ZFIN:ZDB-GENE-030131-2179)
GO-CAM causal activity model. Organism: Danio rerio.

Annotated activities:
- cemip2 acts causally upstream of or within positive regulation of vascular endothelial growth factor signaling pathway [PMID 28118600]
- cemip2 acts causally upstream of or within positive regulation of extracellular matrix assembly [PMID 27471259]
- cemip2 acts causally upstream of or within embryonic heart tube morphogenesis [PMID 21896629]
- cemip2 acts causally upstream of or within cardiac muscle tissue morphogenesis [PMID 27471259]
- cemip2 acts causally upstream of or within endocardial cushion development [PMID 21896629]
- cemip2 acts causally upstream of or within muscle attachment [PMID 27471259]
- cemip2 acts causally upstream of or within cell migration involved in heart formation [PMID 21896630]
- cemip2 acts causally upstream of or within regulation of sprouting angiogenesis [PMID 28118600]
- cemip2 acts causally upstream of or within muscle tissue morphogenesis [PMID 27471259]
- cemip2 acts causally upstream of or within hyaluronan catabolic process [PMID 28118600]